Inferred pyridine nucleotide salvage cycle encoded by KVP40
Complete Genome Sequence of the Broad-Host-Range Vibriophage KVP40: Comparative Genomics of a T4-Related Bacteriophage. Eric S. Miller, et al. J Bacteriol. 2003 Sep;185(17):5220-5233. PMC180978, F4

Inferred pyridine nucleotide salvage cycle encoded by KVP40. The components of the NAD salvage pathway (solid lines) are most related to enzymes of bacteria, none of which have been previously identified in phages. PnuC (CDS215) and NadR (CDS211) are shown as a complex for active transport of nicotinamide mononucleotide (NMN) across the bacterial membrane (hatched bar). Nicotinamide (NAm) is assimilated, but an active transport system has not been described. NadV (CDS264) is a nicotinamide phosphoribosyltransferase (NAmPRT) resembling the enzyme from Haemophilus ducreyi that catalyzes the formation of nicotinamide mononucleotide from nicotinamide. NadR is bifunctional, having an apparent nicotinamide mononucleotide adenylyltransferase domain similar to that of bacterial enzymes. The two-domain Nudix hydrolase (here designated NatV; CDS162) resembles one found in the marine cyanobacterial species Synechocystis, which also has a nicotinamide mononucleotide adenylyltransferase domain. Hydrolysis of NADH (dashed lines) can occur by the NatV Nudix hydrolase and by a KVP40 enzyme (CDS043) that is a Sir2/CobB-like enzyme prevalent in eukaryotes and bacteria (also not previously seen in a phage). See references , , , , and for details on the pathway and related enzymes.
